Organism: Mycobacterium tuberculosis H37Rv
Source: Abasy Atlas

Activated targets (12):
- hsaA, flavin-dependent monooxygenase oxygenase subunit HsaA: weak evidence
- Rv0293c, hypothetical protein: weak evidence
- ppe23, PPE family protein PPE23: weak evidence
- Rv3162c, integral membrane protein: weak evidence
- pks2, phthioceranic/hydroxyphthioceranic acid synthase: weak evidence
- fadE29, acyl-CoA dehydrogenase FadE29: weak evidence
- pks4, polyketide beta-ketoacyl synthase: weak evidence
- Rv0272c, hypothetical protein: weak evidence
- trcS, two component sensor histidine kinase TrcS: weak evidence
- papA3, acyltransferase PapA: weak evidence
- mmpL10, transmembrane transport protein MmpL10: weak evidence
- Rv1414, hypothetical protein: weak evidence

Repressed targets (53):
- dhaA, haloalkane dehalogenase: weak evidence
- Rv1567c, membrane protein: weak evidence
- xseB, exodeoxyribonuclease VII small subunit: weak evidence
- Rv0455c, hypothetical protein: weak evidence
- Rv2567, alanine/leucine-rich protein: weak evidence
- Rv1401, membrane protein: weak evidence
- ephD, oxidoreductase EphD: weak evidence
- otsA, trehalose-phosphate synthase: weak evidence
- Rv3753c, hypothetical protein: weak evidence
- modA, molybdate ABC transporter substrate-binding lipoprotein ModA: weak evidence
- pgsA3, CDP-diacylglycerol--glycerol-3-phosphate 3-phosphatidyltransferase: weak evidence
- hemA, glutamyl-tRNA reductase: weak evidence
- folP2, dihydropteroate synthase: weak evidence
- nlhH, carboxylesterase NlhH: weak evidence
- argA, L-glutamate alpha-N-acetyltranferase: weak evidence
- rplM, 50S ribosomal protein L13: weak evidence
- Rv1856c, oxidoreductase: weak evidence
- Rv2576c, membrane protein: weak evidence
- menB, 1,4-dihydroxy-2-naphthoyl-CoA synthase: weak evidence
- Rv0998, acetyltransferase: weak evidence
- glnA2, glutamine synthetase: weak evidence
- Rv1637c, hypothetical protein: weak evidence
- uvrA, excinuclease ABC subunit UvrA: weak evidence
- Rv2232, protein tyrosine kinase transcriptional regulator PtkA: weak evidence
- Rv3603c, alanine/leucine-rich protein: weak evidence
- cysK1, O-acetylserine sulfhydrylase: weak evidence
- kshA, 3-ketosteroid-9-alpha-hydroxylase oxygenase subunit: weak evidence
- vapC47, ribonuclease VapC47: weak evidence
- Rv1919c, hypothetical protein: weak evidence
- ponA2, bifunctional penicillin-insensitive transglycosylase/penicillin-sensitive transpeptidase: weak evidence
- fecB, FeIII-dicitrate-binding periplasmic lipoprotein: weak evidence
- Rv0183, lysophospholipase: weak evidence
- log, hypothetical protein: weak evidence
- gpgS, glucosyl-3-phosphoglycerate synthase: weak evidence
- Rv1691, hypothetical protein: weak evidence
- Rv3661, hypothetical protein: weak evidence
- ctpI, cation-transporter ATPase I: weak evidence
- Rv1360, oxidoreductase: weak evidence
- efpA, MFS-type transporter EfpA: weak evidence
- Rv2798c, hypothetical protein: weak evidence
- Rv0537c, integral membrane protein: weak evidence
- Rv0431, tuberculin-like peptide: weak evidence
- cobN, cobalamin biosynthesis protein CobN: weak evidence
- Rv3816c, acyltransferase: weak evidence
- Rv0810c, hypothetical protein: weak evidence
- metB, cystathionine gamma-synthase: weak evidence
- blaC, beta-lactamase: weak evidence
- sthA, pyridine nucleotide transhydrogenase: weak evidence
- fbiC, FO synthase: weak evidence
- purB, adenylosuccinate lyase PurB: weak evidence
- Rv2778c, hypothetical protein: weak evidence
- vapB46, antitoxin VapB46: weak evidence
- ansA, L-aparaginase: weak evidence

Targets with no stated sign (239):
- Rv0238, transcriptional regulator: weak evidence
- Rv1204c, hypothetical protein: weak evidence
- Rv3860, hypothetical protein: weak evidence
- ald, L-alanine dehydrogenase: weak evidence
- idsB, polyprenyl synthetase IdsB: weak evidence
- Rv1922, lipoprotein: weak evidence
- Rv1480, hypothetical protein: weak evidence
- Rv1920, membrane protein: weak evidence
- pstP, phosphoserine/threonine phosphatase PstP: weak evidence
- Rv3405c, HTH-type transcriptional regulator: weak evidence
- xseA, exodeoxyribonuclease VII large subunit: weak evidence
- Rv3225c, GCN5-like N-acetyltransferase: weak evidence
- Rv2203, membrane protein: weak evidence
- Rv0658c, integral membrane protein: weak evidence
- ctaC, cytochrome C oxidase subunit II: weak evidence
- pntAb, NAD(P) transhydrogenase subunit alpha PntAb: weak evidence
- Rv2141c, hypothetical protein: weak evidence
- Rv0387c, pseudo: weak evidence
- Rv2562: weak evidence
- Rv2059, hypothetical protein: weak evidence
- Rv2566, hypothetical protein: weak evidence
- fic, cell filamentation protein Fic: weak evidence
- Rv0150c, hypothetical protein: weak evidence
- cyp138, cytochrome P450 Cyp138: weak evidence
- ctpH, metal cation transporting ATPase H: weak evidence
- Rv1404, transcriptional regulator: weak evidence
- Rv3188, hypothetical protein: weak evidence
- Rv0302, transcriptional regulator: weak evidence
- mmpL6, transmembrane transport protein MmpL6: weak evidence
- Rv2578c, hypothetical protein: weak evidence
- Rv1281c, oligopeptide ABC transporter ATP-binding protein OppD: weak evidence
- Rv2811, hypothetical protein: weak evidence
- Rv1424c, membrane protein: weak evidence
- Rv1337, integral membrane protein: weak evidence
- Rv2663, hypothetical protein: weak evidence
- Rv0842, integral membrane protein: weak evidence
- Rv1272c, drug ABC transporter ATP-binding protein: weak evidence
- PE19, PE family protein PE19: weak evidence
- pknD, serine/threonine-protein kinase PknD: weak evidence
- atpE, ATP synthase subunit C: weak evidence
- Rv3060c, GntR family transcriptional regulator: weak evidence
- Rv2880c: weak evidence
- Rv3660c, hypothetical protein: weak evidence
- fadE28, acyl-CoA dehydrogenase FadE28: weak evidence
- Rv0538, membrane protein: weak evidence
- Rv0687, NAD-dependent oxidoreductase: weak evidence
- ftsW, lipid II flippase FtsW: weak evidence
- Rv3902c, hypothetical protein: weak evidence
- dlaT, pyruvate dehydrogenase E2 component dihydrolipoamide acyltransferase: weak evidence
- Rv1506c, hypothetical protein: weak evidence
- Rv0605, resolvase: weak evidence
- fabG1, 3-oxoacyl-ACP reductase FabG1: weak evidence
- nuoE, NADH-quinone oxidoreductase subunit E: weak evidence
- dsbF, lipoprotein DsbF: weak evidence
- Rv0947c, pseudo: weak evidence
- ftsX, cell division protein FtsX: weak evidence
- Rv0059, hypothetical protein: weak evidence
- Rv2452c, hypothetical protein: weak evidence
- Rv2731, alanine/arginine-rich protein: weak evidence
- Rv3728, membrane protein: weak evidence
- Rv2719c, membrane protein: weak evidence
- hisI, phosphoribosyl-AMP cyclohydrolase: weak evidence
- Rv0057, hypothetical protein: weak evidence
- lppP, lipoprotein LppP: weak evidence
- Rv1875, hypothetical protein: weak evidence
- tyrA, prephenate dehydrogenase TyrA: weak evidence
- lppX, lipoprotein LppX: weak evidence
- echA3, enoyl-CoA hydratase EchA3: weak evidence
- proC, pyrroline-5-carboxylate reductase: weak evidence
- Rv3064c, integral membrane protein: weak evidence
- Rv0520: weak evidence
- sigC, ECF RNA polymerase sigma factor SigC: weak evidence
- mazE7, antitoxin MazE7: weak evidence
- Rv1425, diacyglycerol O-acyltransferase: weak evidence
- Rv1682, hypothetical protein: weak evidence
- lipI, lipase: weak evidence
- espA, ESX-1 secretion-associated protein EspA: weak evidence
- murB, UDP-N-acetylenolpyruvoylglucosamine reductase: weak evidence
- fdxA, ferredoxin: weak evidence
- Rv3903c, alanine/proline-rich protein: weak evidence
- Rv3127, hypothetical protein: weak evidence
- Rv2658c, prophage protein: weak evidence
- Rv3094c, hypothetical protein: weak evidence
- pks6, membrane bound polyketide synthase: weak evidence
- metK, S-adenosylmethionine synthetase: weak evidence
- mce1A, Mce family protein Mce1A: weak evidence
- glnA1, glutamine synthetase: weak evidence
- mptA, alpha(1->6)-mannopyranosyltransferase A: weak evidence
- cysM, O-phosphoserine sulfhydrylase: weak evidence
- Rv0187, O-methyltransferase: weak evidence
- Rv3489, hypothetical protein: weak evidence
- Rv3488, hypothetical protein: weak evidence
- Rv3741c, oxidoreductase: weak evidence
- sufC, ABC transporter ATP-binding protein: weak evidence
- Rv2765, alanine-rich hydrolase: weak evidence
- fadD7, fatty-acid--CoA ligase FadD7: weak evidence
- sepF, cell division protein SepF: weak evidence
- vapC2, ribonuclease VapC2: weak evidence
- Rv0737, transcriptional regulator: weak evidence
- Rv3406, dioxygenase: weak evidence
- rpfA, resuscitation-promoting factor RpfA: weak evidence
- Rv3645, transmembrane protein: weak evidence
- Rv1491c, TVP38/TMEM64 family membrane protein: weak evidence
- vapB47, antitoxin VapB47: weak evidence
- bisC, biotin sulfoxide reductase BisC: weak evidence
- Rv3027c, GCN5-like N-acetyltransferase: weak evidence
- Rv1403c, methyltransferase: weak evidence
- Rv1025, hypothetical protein: weak evidence
- Rv2331, hypothetical protein: weak evidence
- ispH1, 4-hydroxy-3-methylbut-2-enyl diphosphate reductase: weak evidence
- hspR, heat shock protein transcriptional repressor HspR: weak evidence
- Rv1985c, HTH-type transcriptional regulator: weak evidence
- Rv3922c, membrane protein insertion efficiency factor: weak evidence
- Rv0358, hypothetical protein: weak evidence
- pcaA, cyclopropane mycolic acid synthase: weak evidence
- Rv3031, 1,4-alpha-glucan branching protein: weak evidence
- Rv0210, hypothetical protein: weak evidence
- nirD, nitrite reductase small subunit NirD: weak evidence
- Rv3233c, pseudo: weak evidence
- Rv1363c, membrane protein: weak evidence
- Rv2827c, hypothetical protein: weak evidence
- carD, RNA polymerase-binding transcription factor CarD: weak evidence
- Rv3077, hydrolase: weak evidence
- lprL, Mce family lipoprotein LprL: weak evidence
- bioA, adenosylmethionine-8-amino-7-oxononanoate aminotransferase: weak evidence
- rpsB, 30S ribosomal protein S2: weak evidence
- ufaA1, cyclopropane-fatty-acyl-phospholipid synthase UfaA: weak evidence
- Rv2569c, hypothetical protein: weak evidence
- moaC1, cyclic pyranopterin monophosphate synthase accessory protein: weak evidence
- Rv0176, Mce associated transmembrane protein: weak evidence
- Rv0177, Mce associated protein: weak evidence
- Rv0248c, succinate dehydrogenase flavoprotein subunit: weak evidence
- Rv2792c, resolvase: weak evidence
- Rv2134c, hypothetical protein: weak evidence
- rph, ribonuclease PH: weak evidence
- Rv3707c, hypothetical protein: weak evidence
- dinG, ATP-dependent helicase DinG: weak evidence
- Rv3386, transposase: weak evidence
- mraY, phospho-N-acetylmuramoyl- pentappeptidetransferase: weak evidence
- fmt, methionyl-tRNA formyltransferase: weak evidence
- Rv0135c, transcriptional regulator: weak evidence
- Rv1374c, hypothetical protein: weak evidence
- Rv0461, transmembrane protein: weak evidence
- lspA, lipoprotein signal peptidase: weak evidence
- mutA, methylmalonyl-CoA mutase small subunit: weak evidence
- cmtR, HTH-type transcriptional regulator CmtR: weak evidence
- Rv2401, hypothetical protein: weak evidence
- lpqB, lipoprotein LpqB: weak evidence
- esxB, ESAT-6-like protein EsxB: weak evidence
- Rv0481c, hypothetical protein: weak evidence
- mtrA, two component DNA-binding response regulator MtrA: weak evidence
- murD, UDP-N-acetylmuramoylalanine--D-glutamate ligase: weak evidence
- Rv3817, phosphotransferase: weak evidence
- Rv1043c, hypothetical protein: weak evidence
- Rv1405c, methyltransferase: weak evidence
- Rv1339, hypothetical protein: weak evidence
- Rv0731c, S-adenosylmethionine-dependent methyltransferase: weak evidence
- infA, translation initiation factor IF-1: weak evidence
- treY, maltooligosyl trehalose synthase: weak evidence
- lpqP, lipoprotein LpqP: weak evidence
- Rv2250c, HTH-type transcriptional regulator: weak evidence
- thiC, phosphomethylpyrimidine synthase: weak evidence
- Rv1887, hypothetical protein: weak evidence
- thiD, hydroxymethylpyrimidine/phosphomethylpyrimidine kinase: weak evidence
- adoK, adenosine kinase: weak evidence
- Rv0474, HTH-type transcriptional regulator: weak evidence
- Rv1044, hypothetical protein: weak evidence
- Rv3463, hypothetical protein: weak evidence
- aroA, 3-phosphoshikimate 1-carboxyvinyltransferase: weak evidence
- vapB25, pseudo: weak evidence
- Rv1215c, hypothetical protein: weak evidence
- Rv1289, hypothetical protein: weak evidence
- Rv1972, Mce associated membrane protein: weak evidence
- Rv2799, membrane protein: weak evidence
- Rv3095, HTH-type transcriptional regulator: weak evidence
- Rv2143, hypothetical protein: weak evidence
- Rv2250A: weak evidence
- katG, catalase-peroxidase: weak evidence
- Rv0499, hypothetical protein: weak evidence
- Rv2742c, arginine-rich protein: weak evidence
- purQ, phosphoribosylformylglycinamidine synthase: weak evidence
- Rv2577, hypothetical protein: weak evidence
- Rv3828c, resolvase: weak evidence
- tsf, elongation factor EF-Ts: weak evidence
- pepA, cytosol aminopeptidase: weak evidence
- papA1, acyltransferase PapA: weak evidence
- PE_PGRS26, PE-PGRS family protein PE_PGRS26: weak evidence
- Rv2563, glutamine ABC transporter permease: weak evidence
- purA, adenylosuccinate synthetase: weak evidence
- Rv1279, GMC-type oxidoreductase: weak evidence
- Rv3230c, stearoyl-CoA 9-desaturase electron transfer partner: weak evidence
- Rv3000, transmembrane protein: weak evidence
- tam, trans-aconitate methyltransferase: weak evidence
- narG, nitrate reductase subunit alpha: weak evidence
- desA2, acyl-ACP desaturase DesA: weak evidence
- ppe61, PPE family protein PPE61: weak evidence
- yidC, membrane protein insertase YidC: weak evidence
- chaA, ionic transporter integral membrane protein ChaA: weak evidence
- cysK2, cysteine synthase CysK: weak evidence
- rplB, 50S ribosomal protein L2: weak evidence
- mutT3, 8-oxo-dGTP diphosphatase: weak evidence
- Rv0895, diacyglycerol O-acyltransferase: weak evidence
- aftD, alpha-(1->3)-arabinofuranosyltransferase: weak evidence
- Rv0497, transmembrane protein: weak evidence
- eccC3, ESX-3 secretion system protein EccC3: weak evidence
- mtrB, two component sensory histidine kinase MtrB: weak evidence
- Rv1375, hypothetical protein: weak evidence
- aftB, terminal beta-(1->2)-arabinofuranosyltransferase: weak evidence
- Rv2669, GCN5-like N-acetyltransferase: weak evidence
- sigA, RNA polymerase sigma factor SigA: weak evidence
- Rv0386, transcriptional regulator: weak evidence
- arsC, arsenic-transport integral membrane protein ArsC: weak evidence
- eccA2, ESX-2 secretion system protein EccA: weak evidence
- Rv2782c, zinc protease: weak evidence
- gabP, GABA permease GabP: weak evidence
- whiB2, transcriptional regulator WhiB2: weak evidence
- Rv3524, membrane protein: weak evidence
- devR, two component transcriptional regulator DevR: weak evidence
- ppe58, PPE family protein PPE58: weak evidence
- psd, phosphatidylserine decarboxylase: weak evidence
- rho, transcription termination factor Rho: weak evidence
- ppk2, polyphosphate kinase: weak evidence
- secY, preprotein translocase SecY: weak evidence
- Rv0094c, hypothetical protein: weak evidence
- Rv0191, MFS-type transporter: weak evidence
- Rv2779c, Lrp/AsnC family transcriptional regulator: weak evidence
- Rv3174, short-chain dehydrogenase/reductase: weak evidence
- Rv0426c, transmembrane protein: weak evidence
- Rv3204, DNA-methyltransferase: weak evidence
- Rv2410c, hypothetical protein: weak evidence
- Rv3376, phosphatase: weak evidence
- Rv0448c, hypothetical protein: weak evidence
- Rv2825c, hypothetical protein: weak evidence
- Rv2331A, hypothetical protein: weak evidence
- Rv0316, muconolactone isomerase: weak evidence
- Rv0097, oxidoreductase: weak evidence
- pdxS, pyridoxine biosynthesis protein: weak evidence
- pra, hypothetical protein: weak evidence
- Rv2148c, hypothetical protein: weak evidence

Regulon: Rv1353c regulon
Regulator gene: HTH-type transcriptional regulator
